Gene set: MANG_RST1-MUTANT_UP
Species: Arabidopsis thaliana
Database: PlantGSEA
Description: Up-regulated-JA synthesis, perception, and response genes in rst1 mutants (Table 3 PubmedID:19625635)

We report a role for the Arabidopsis (Arabidopsis thaliana) RESURRECTION1 (RST1) gene in plant defense. The rst1 mutant exhibits enhanced susceptibility to the biotrophic fungal pathogen Erysiphe cichoracearum but enhanced resistance to the necrotrophic fungal pathogens Botrytis cinerea and Alternaria brassicicola. RST1 encodes a novel protein that localizes to the plasma membrane and is predicted to contain 11 transmembrane domains. Disease responses in rst1 correlate with higher levels of jasmonic acid (JA) and increased basal and B. cinerea-induced expression of the plant defensin PDF1.2 gene but reduced E. cichoracearum-inducible salicylic acid levels and expression of pathogenesis-related genes PR1 and PR2. These results are consistent with rst1's varied resistance and susceptibility to pathogens of different life styles. Cuticular lipids, both cutin monomers and cuticular waxes, on rst1 leaves were significantly elevated, indicating a role for RST1 in the suppression of leaf cuticle lipid synthesis. The rst1 cuticle exhibits normal permeability, however, indicating that the disease responses of rst1 are not due to changes in this cuticle property. Double mutant analysis revealed that the coi1 mutation (causing defective JA signaling) is completely epistatic to rst1, whereas the ein2 mutation (causing defective ethylene signaling) is partially epistatic to rst1, for resistance to B. cinerea. The rst1 mutation thus defines a unique combination of disease responses to biotrophic and necrotrophic fungi in that it antagonizes salicylic acid-dependent defense and enhances JA-mediated defense through a mechanism that also controls cuticle synthesis.
Authors: Liming Lai and Xijin Ge
Collection: Literature

Genes (29):
AT4G01280, AT4G05160, AT4G37520, BGLU18, CHI, CORI3, CPL3, FAD6, GSH1, JAZ5, JAZ7, LOX2, LOX3, LOX4, MBP2, MYBL2, OPR3, PAD3, PDF1.2, PDF1.2b, PDF1.2c, PDF1.3, PKT3, PRB1, RCD1,
TAT3, TIFY10B, TIFY7, VSP2
